A glycan

[Properties]
- Mass: 1828.7
- Composition: (Gal)1 (GalNAc)1 (GlcNAc)4 (LFuc)1 (Man)3

This glycan is (Gal)1 (GalNAc)1 (GlcNAc)4 (LFuc)1 (Man)3.
KEGG glycan G12034

[Cross-references]
- CCSD
- GlyTouCan: G54764AV
- JCGGDB: JCGG-STR015803
